Organism: Homo sapiens

Receptors in cell-cell communication lists:
1. GUCY1A1 (Guanylate cyclase soluble subunit alpha-1): listed by MEBOCOST, MetaLinksDB; metabolite enzyme; metabolite activation
2. GUCY1A2 (Guanylate cyclase soluble subunit alpha-2): listed by MEBOCOST, MetaLinksDB; metabolite enzyme; metabolite activation
3. GUCY1B1 (Guanylate cyclase soluble subunit beta-1): listed by MEBOCOST, MetaLinksDB; metabolite enzyme; metabolite activation
4. GUCY1B2 (Putative guanylate cyclase soluble subunit beta-2): listed by MEBOCOST, MetaLinksDB; metabolite enzyme; metabolite activation

Ligand: Carbon monoxide